Increase, Hyperplasia (glandular epithelial cells of endometrium) leads to Increased, adenosquamous carcinomas of endometrium
Key event relationship 3608, AOP-Wiki
Upstream event: Increase, Hyperplasia (glandular epithelial cells of endometrium)
Downstream event: Increased, adenosquamous carcinomas of endometrium

Taxa (evidence): Homo sapiens (low), mammals
Life stages: Adult (high)
Sex: Female (high)

Part of:
- Early-life estrogen receptor agonism leading to endometrial adenosquamous carcinoma via promotion of sine oculis homeobox 1 progenitor cells (AOP 167)

Description:
Endometrial hyperplasia (especially atypical) provides the proliferative substrate for glands to undergo malignant transformation. On it’s own, this is diagnosed as endometrioid adenocarcinoma. When co-occuring with malignant squamous differentiation it is classified as adenosquamous carcinoma.
Diagnosing adenosquamous carcinoma can be challenging because each of the components (adenocarcinoma and squamous cell carcinoma) have distinct histological features. Tumors may also be poorly differentiated generally which makes morphological identification difficult.
Subjectivity and interobserver variability aside, atypical hyperplasia and early carcinoma can look very similar, both including features like crowded glands, nuclear enlargement, and loss of polarity.
Finally, there is a lack of reliable biomarkers to definitively distinguish non-cancerous from cancerous hyperplastic activity.

Evidence collection:
This Key Event Relationship was part of an Environmental Protection Agency effort to develop AOPs that establish scientifically supported causal linkages between alternative endpoints measured using new approach methodologies (NAMs) and guideline apical endpoints measured in Tier 1 and Tier 2 test guidelines (U.S. EPA, 2024) employed by the Endocrine Disruptor Screening Program (EDSP). A series of key events that represent significant, measurable, milestones connecting molecular initiation to apical endpoints indicative of adversity were identified based on scientific review articles and empirical studies. Additionally, scientific evidence supporting the causal relationships between each pair of key events was assembled and evaluated. The present effort focused primarily on empirical studies with laboratory rodents and other mammals.
Searching for this page began with google scholar searches for hyperplasia and endometrial carcinoma concurrence and progression keywords. The bibliographic information in the studies referenced in the empirical evidence field were then used to broaden the search.

Biological plausibility:
Adenosquamous carcinoma is a malignant tumor with glandular (adenocarcinoma) and squamous carcinoma components.
In the setting of hyperplasia, genetically altered progenitors may expand clonally and undergo differentiation into both glandular and squamous components. The hyperplastic component often accounting for no less than 70% of the tumor (Haqqani & Fox 1976).
Endometrial hyperplasia, especially atypical hyperplasia is a well-established precursor to the most common type of endometrial cancer, endometrioid adenocarcinoma (Boardman et al., 2023; Hecht et al., 2005; Huvila et al., 2021).

Empirical evidence:
The diagnosis of adenosquamous carcinoma, which requires histological findings of adenocarcinoma and squamous cell carcinoma on the same lesion, definitionally limits the ability of a single precursor event to lead to the adverse outcome on its own. The rarity of diagnosed adenosquamous carcinoma also limits studies specifically connecting increased hyperplasia incidence to adenosquamous carcinoma.
There are, however, numerous studies linking endometrial hyperplasia with a progression to endometrial carcinoma broadly as well as studies demonstrating concurrent hyperplasia and carcinoma:
- Horn et al., 2004, which found 52% of subjects with atypical hyperplasia progressed into carcinomas.
- The National Cancer Institute found in their Study of Endometrial Hyperplasia Progression that the risk of progression among women with atypical hyperplasia is 8% through four years, rising to 28% through 19 years of follow-up and that non-atypical forms of endometrial hyperplasia were far less likely to progress to carcinoma.
- Mutter et al., 2008 found that a new diagnosis of endometrial intraepithelial neoplasia (EIN) is associated with a concurrent occult carcinoma in approximately one-third of cases defined as a cancer diagnosis within 1 year. Patients who remain cancer free in the first year have a 45-fold risk of progression to endometrioid endometrial carcinoma compared with patients with non-EIN hyperplasia’s (Baak & Mutter 2005; Hecht et al., 2005; Lacey et al., 2008).
- Su et al., 2024, which found 34% of 200 patients with endometrial hyperplasia also had concurrent endometrial cancer.
- Trimble et al., 2006, which found 39% of 115 patients previously diagnosed with atypical hyperplasia had carcinoma at hysterectomy.

Taxonomic applicability:
The evidence presented here derive from human females.
Taxonomic Applicability
The taxonomic applicability could plausibly be extended to other mammals expressing endometrial hyperplasia.
Lifestage Applicability
The lifestage applicability is relevent to adulthood when adenosquamous carcinomas develop and are measured.
Sex Applicability
The sex applicability is limited to females as a consequence of the measurement occuring on endometrial tissue.

References:
Baak, J. P. A., & Mutter, G. L. (2005). Ein and who94. Journal of Clinical Pathology, 58(1), 1-6.
Boardman, L., Novetsky, A. P., & Valea, F. (2023). Management of Endometrial Intraepithelial Neoplasia or Atypical Endometrial Hyperplasia. Obstetrical & Gynecological Survey, 78(12), 731-733.
Haqqani, M. T., & Fox, H. (1976). Adenosquamous carcinoma of the endometrium. Journal of clinical pathology, 29(11), 959-966.
Hecht, J. L., Ince, T. A., Baak, J., Baker, H. E., Ogden, M. W., & Mutter, G. L. (2005). Prediction of endometrial carcinoma by subjective endometrial intraepithelial neoplasia diagnosis. Modern pathology, 18(3), 324-330.
Horn, L. C., Schnurrbusch, U., Bilek, K., Hentschel, B., & Einenkel, J. (2004). Risk of progression in complex and atypical endometrial hyperplasia: clinicopathologic analysis in cases with and without progestogen treatment. International Journal of Gynecological Cancer, 14(2), 348-353.
Huvila, J., Pors, J., Thompson, E. F., & Gilks, C. B. (2021). Endometrial carcinoma: molecular subtypes, precursors and the role of pathology in early diagnosis. The Journal of pathology, 253(4), 355-365.
Lacey Jr, J. V., & Chia, V. M. (2009). Endometrial hyperplasia and the risk of progression to carcinoma. Maturitas, 63(1), 39-44.
Lacey Jr, J. V., Mutter, G. L., Nucci, M. R., Ronnett, B. M., Ioffe, O. B., Rush, B. B., ... & Sherman, M. E. (2008). Risk of subsequent endometrial carcinoma associated with endometrial intraepithelial neoplasia classification of endometrial biopsies. Cancer, 113(8), 2073-2081.
Mutter GL, Kauderer J, Baak JPA, Alberts DA. Biopsy histomorphometry predicts uterine myoinvasion by endometrial carcinoma: a gynecologic oncology group study. Hum Pathol. 2008;39(6):866–874
National Cancer Institute, Division of Cancer Epidemiology & Genetics. Study of Endometrial Hyperplasia Progression. U.S. Department of Health and Human Services. Accessed September 8, 2025. https://dceg.cancer.gov/research/cancer-types/endometrium-uterus/study-endometrial-hyperplasia-progression
Su, J., She, L., Fan, Y., Wang, H., Zhang, Q., Zhang, J., & Ma, H. (2024). Model Predicting the Risk of Endometrial Hyperplasia Developing into Endometrial Cancer. Journal of Inflammation Research, 6159-6171.
Trimble CL, Kauderer J, Zaino R, et al. Concurrent endometrial carcinoma in women with a biopsy diagnosis of atypical endometrial hyperplasia: a Gynecologic Oncology Group study. Cancer 2006;106:812–9